One subsystem of OptFlux repository model iCAC490, a genome-scale metabolic model of Clostridium acetobutylicum ATCC 824: 6 reactions and 4 genes.

1. UDP-N-acetylmuramoyl-L-alanyl-D-glutamyl-L-lysine:alanyl-D-alanine, EC 6.3.2.10
   ATP + 0.45 H+ + D-Alanyl-D-alanine + UDP-N-acetylmuramoyl-L-alanyl-gamma-D-glutamyl-L-lysine ⇌ ADP + Orthophosphate + UDPMurAc(oyl-L-Ala-D-gamma-Glu-L-Lys-D-Ala-D-Ala)  (cytoplasm)
   Genes: CAC2128

2. UDPMurAc(oyl-L-Ala-D-gamma-Glu-L-Lys-D-Ala-D-Ala):undecaprenyl-, EC 2.7.8.13
   UDPMurAc(oyl-L-Ala-D-gamma-Glu-L-Lys-D-Ala-D-Ala) + di-trans,poly-cis-Undecaprenyl phosphate ⇌ 0.24 H+ + UMP + MurAc(oyl-L-Ala-D-gamma-Glu-L-Lys-D-Ala-D-Ala)-diphospho-  (cytoplasm)
   Genes: CAC2127

3. UDP-N-acetylmuramoyl-L-alanyl-gamma-D-glutamyl-meso-2,6-, EC 2.7.8.13
   UDP-N-acetylmuramoyl-L-alanyl-D-glutamyl-6-carboxy-L-lysyl-D-alanyl- + di-trans,poly-cis-Undecaprenyl phosphate ⇌ 0.24 H+ + UMP + Undecaprenyl-diphospho-N-acetylmuramoyl-L-alanyl-D-glutamyl-meso-  (cytoplasm)
   Genes: CAC2127

4. UDP-N-acetyl-D-glucosamine:undecaprenyl-diphospho-N-acetylmuramoyl-, EC 2.4.1.227
   UDP-N-acetyl-D-glucosamine + Undecaprenyl-diphospho-N-acetylmuramoyl-L-alanyl-D-glutamyl-meso- ⇌ UDP + 0.28 H+ + Undecaprenyl-diphospho-N-acetylmuramoyl-(N-acetylglucosamine)-L-  (cytoplasm)
   Genes: CAC2231

5. UDP-N-acetyl-D-glucosamine:N-acetyl-alpha-D-muramyl(oyl-L-Ala-gamma-, EC 2.4.1.227
   UDP-N-acetyl-D-glucosamine + MurAc(oyl-L-Ala-D-gamma-Glu-L-Lys-D-Ala-D-Ala)-diphospho- ⇌ UDP + 0.28 H+ + Undecaprenyl-diphospho-N-acetylmuramoyl-(N-acetylglucosamine)-L-  (cytoplasm)
   Genes: CAC2231

6. undecaprenyl-diphosphate phosphohydrolase, EC 3.6.1.27
   H2O + di-trans,poly-cis-Undecaprenyl diphosphate ⇌ Orthophosphate + 0.85 H+ + di-trans,poly-cis-Undecaprenyl phosphate  (cytoplasm)
   Genes: Unassigned

Subsystem: peptidoglycan biosynthesis